S100P
Type: protein
Organism: Homo sapiens
Identifier: P25815
Protein name: Protein S100-P

Curated causal relations that act on it:
- STUB1 (E3 ubiquitin-protein ligase CHIP) destabilizes S100P by polyubiquitination.
  Evidence (PMID 23344957; in vitro): S100 protein itself is ubiquitinated by CHIP in a Ca2+-dependent manner.Ubiquitylated S100 proteins are shown as (Ub)n-S100A2 and (Ub)n-S100P. The association of the S100 proteins with CHIP provides a Ca2+-dependent regulatory mechanism for the ubiquitination and degradation of intracellular proteins by the CHIP-proteasome pathway.